1-(3-aminopropyl)-4-aminobutanal (cpd24610) in ModelSEED biochemistry

formula C7H18N2O, charge 2, mass 144.0; SMILES [NH3+]CCC[NH2+]CCCC=O; InChIKey JNZUMEMWAPJNLC-UHFFFAOYSA-P

Synonyms: (3-azaniumylpropyl)(4-oxobutyl)azanium; 3-aminopropyl-4-aminobutyraldehyde; 4-(3-aminopropylamino)butyraldehyde; 4-[(3-aminopropyl)amino]butanal; N(3-aminopropyl)-4-aminobutyraldehyde; N-(3-aminopropyl)-4-aminobutanal; N-(4-oxobutyl)propane-1,3-diaminium

MetaCyc CPD-6121; ChEBI 58869

Formed in:
- H2O + O2 + Spermine => H2O2 + 1,3-Propanediamine + 1-(3-aminopropyl)-4-aminobutanal (rxn24156, EC 1.5.3.14)
- 2-Oxoglutarate + Spermidine <=> L-Glutamate + 1-(3-aminopropyl)-4-aminobutanal (rxn57518)
Consumed in:
- 1-(3-aminopropyl)-4-aminobutanal <=> H2O + 1-(3-aminopropyl)-pyrrolinium (rxn24158)